MNXR202638: reaction in the MetaNetX namespace

Reaction: 2-oxobutanoate (MNXM159) + N(omega),N(omega)-dimethyl-L-arginine (MNXM4046) = (2S)-2-aminobutanoate (MNXM17054) + 5-(3,3-dimethylguanidino)-2-oxopentanoate (MNXM814631)
Mass and charge balanced.

The same reaction in each source database:
- Rhea 77351: N(omega),N(omega)-dimethyl-L-arginine + 2-oxobutanoate = 5-(3,3-dimethylguanidino)-2-oxopentanoate + (2S)-2-aminobutanoate
